Curated chemical-gene interactions, Comparative Toxicogenomics Database
Organism: Homo sapiens

The compound binds to protein:
- DRD1, DRD3, DRD5 (PMID 8558425)

The compound results in increased activity of protein:
- DRD1, DRD5 (PMID 8558425)

The compound binds to protein alternative form:
- DRD2, DRD4 (PMID 8558425)

The compound affects the localization of protein:
- DRD1 (PMID 15985612)

The compound results in increased activity of protein alternative form:
- DRD2 (PMID 8558425)

Interactions in context:
- the compound binds to and results in increased activity of DRD1 protein (PMID 15985612)
- the compound promotes the reaction [DRD1 protein results in increased chemical synthesis of Cyclic AMP] (PMID 8558425)
- SCH 23390 inhibits the reaction [the compound affects the localization of DRD1 protein] (PMID 15985612)
- SCH 23390 inhibits the reaction [the compound results in increased activity of DRD1 protein] (PMID 15985612)

Compound: A 86929 (MeSH C095427)
